Target: MMP25
Class: enzyme
Family: M10: Matrix metallopeptidase
Genes: human MMP25; mouse Mmp25; rat Mmp25

Ligands:
CGS-27023A (inhibitor, inhibition; pIC50 8.8; human; PMID 21514700)